Caption: Cellular localization of different NOS/NO signaling pathway components in the testes. Schematic drawing depicting the gross morphology of a testis cross-section. Seminiferous tubules are prominent structures found in the testes. Area surrounding the seminiferous tubules is termed interstitial area, which harbors Leydig cells and blood vessels. The inset diagram illustrates different germ cell layers of a seminiferous tubule. During spermatogenesis, spermatogonium migrates from the basal compartment to the adluminal compartment, during which spermatogonium differentiates into advanced germ cell types, namely preleptotene/leptotene spermatocytes, pachytene spermatocytes, round spermatids, and elongated spermatids, before spermatozoa are released into the tubule lumen. Components of the NOS/NO pathway, such as CNG1, eNOS, iNOS, nNOS, PKG, sGC, and TnNOS, are represented by the symbols tabulated. They are localized in specific locations within the testes, such as in the Sertoli cell and germ cell layers (SC & GC layers), sperm, Leydig cells (LC), and blood vessel (BV). Abbreviations used: BV, blood vessel; CNG1, cyclic nucleotide-gated channel 1; eNOS, endothelial NOS; ES, elongated spermatid; GC, germ cell; iNOS, inducible NOS; LC, Leydig cells; N, Sertoli cell nucleus; nNOS, neuronal NOS; PKG, protein kinase G; PS, pachytene spermatocyte; RS, round spermatid; N, Sertoli cell nucleus; sGC, soluble guanylyl cyclase; SC, Sertoli cells; SPC, preleptotene/leptotene spermatocyte; SPG, spermatogonium; TnNOS, testis-specific nNOS.
Paper: Nitric oxide and cyclic nucleotides. Nikki PY Lee, et al. Oxid Med Cell Longev. 2008 Oct-Dec;1(1):25-32. PMC2715196, Figure 1
Pathway figure: Cellular localization of different NOS/NO signaling pathway components in the testes
